Organism: Mus musculus
Source: MetaMarkers
Tissue: bone marrow

Top markers by recurrence across datasets (200):
Ccl5, Gzma, Klrk1, Gimap4, Ms4a4b, Ncr1, Il2rb, Id2, Klre1, Gzmb, Lck, Nkg7, Klrd1, Cd7, Ahnak, Klrb1b, S100a6, Cd52, Shisa5, Tmsb4x, H2-K1, Actb, Btg1, Efhd2, Cnn2,
Fcer1g, Myl6, Actg1, Ptprc, Tyrobp, Xcl1, S100a10, Eomes, Pfn1, Prr13, Calm1, Dnajc15, Tmsb10, Ctsw, Il2rg, Arf6, Arhgdia, Rps24, Anxa6, Ctsd, Jak1, Selplg, Anxa2, Ptms, Gimap3,
Iqgap1, Traf1, Hcst, Cdc42, Cd2, Cd84, Ets1, Ccr2, Sh3bgrl3, Rac2, Mdh1, Coro1a, Itgb2, Ndufb11, Serpinb6b, Klrb1f, Cd53, Sub1, Zap70, Ifngr1, S100a13, Cox6a1, Txk, Lsp1, Evl,
Thy1, Il18rap, Crot, Klf2, Tle5, Pabir1, Rps18, Lgals1, Tmem50a, Fmnl1, Nop53, Arf3, Sell, Epsti1, Rpl38, Crip1, Cyfip2, Sec62, Pycard, Arhgdib, Reep5, Vim, Gpsm3, Cd37, Msn,
Itgax, Psma4, Pon2, Tnfsf10, Arpc2, Jund, Arl6ip5, Klrb1a, Klri2, Cd82, Prelid1, Arl4c, Cd160, Sema4a, Lax1, Ctla2a, Septin1, Lrp10, Gimap7, Ptprcap, Ier5, Dda1, Gata3, Pnrc2, Pdcd10,
Sh2d2a, Gimap6, Xrn2, Acd, Tm6sf1, Fxyd5, Stard3nl, Gatad2a, Nsd3, Ikzf3, Itgal, Klf13, Nt5c, Psme1, Sp100, Rbl2, Rasa3, Lcp1, Tpm3, Rcn1, Sh2d1b1, Eeig1, Atp5f1e, Lsm1, Clic1,
Tpm4, Septin11, Atp1b3, Gimap1, 2510039O18Rik, Mgat5, Rhoc, Rras2, Psmb8, Dok2, St3gal6, Pim2, Zyx, Limd2, Fyn, Arhgap45, 4930486L24Rik, Chmp4b, Ssu72, Pdcd4, Nfatc1, Slamf7, Eef2, Abcb1a, Samm50,
Arl2bp, Psmb10, Slfn2, Rps11, Bcl2, Eif4a2, Pqbp1, Capzb, Golgb1, 1700025G04Rik, P2ry10b, Ndufs6, Ugp2, Kdm5a, Lat2, Add3, Os9, Tbx21, Samd9l, Arhgap9, Sec11c, Sfxn3, Eef1a1, Yeats4, Serpina3g

Cell type: immature natural killer cell
